MNXR178829: TRANS-RXNAVI-26524.ce.brachyexp.ALLOLACTOSE_ALLOLACTOSE

Reaction: PMF (MNXM01) [side 1] + allolactose (MNXM1108189) [side 1] = PMF (MNXM01) [side 2] + allolactose (MNXM1108189) [side 2]
Mass and charge balanced. Transport between compartments.
Compounds:
- PMF (MNXM01; mnx:PMF), H, charge 1, SMILES [H+]
- allolactose (MNXM1108189; chebi:36229), C12H22O11, charge 0, SMILES OC[C@H]1O[C@@H](OC[C@H]2OC(O)[C@H](O)[C@@H](O)[C@@H]2O)[C@H](O)[C@@H](O)[C@H]1O

The same reaction in each source database:
- ModelSEED rxn29539 (TRANS-RXNAVI-26524.ce.brachyexp.ALLOLACTOSE_ALLOLACTOSE): H+ [outside] + allolactose [outside] = H+ [inside] + allolactose [inside]
